Relations of Homo sapiens METTL14-DT in Comparative Toxicogenomics Database, through Pathway Commons

METTL14-DT is affected by S-(1,2-dichlorovinyl)-L-cysteine [PMID 35811015].